ant (ZFIN:ZDB-GENE-070117-2069)
Organism: Danio rerio
Type: Gene Ontology causal activity model

Annotated activities:
- ZDB-GENE-070117-2069 acts causally upstream of or within ear morphogenesis [PMID 9007247]
- ZDB-GENE-070117-2069 acts causally upstream of or within inner ear morphogenesis [PMID 17574823]